PAFAH2, platelet-activating factor acetylhydrolase 2, 40kDa (Homo sapiens)

Lipid-related gene in the LIPID MAPS Proteome Database (LMP001092). Gene ID 5051. UniProt Q99487.

Synonyms: HSD-PLA2
Alternate names: platelet-activating factor acetylhydrolase 2, cytoplasmic; SD-PLA2; serine-dependent phospholipase A2
Map Location: 1p36
EC Number: 3.1.1.47
Summary: This gene encodes platelet-activating factor acetylhydrolase isoform 2, a single-subunit intracellular enzyme that catalyzes the removal of the acetyl group at the SN-2 position of platelet-activating factor (identified as 1-O-alkyl-2-acetyl-sn-glyceryl-3-phosphorylcholine). However, this lipase exhibits a broader substrate specificity than simply platelet activating factor. Two other isoforms of intracellular platelet-activating factor acetylhydrolase exist, and both are multi-subunit enzymes. Additionally, there is a single-subunit serum isoform of this enzyme. [provided by RefSeq, Jul 2008]
Catalytic Activity: 1-alkyl-2-acetyl-sn-glycero-3-phosphocholine + H(2)O = 1-alkyl-sn-glycero-3-phosphocholine + acetate.
Enzyme Regulation: Inhibited by phenylmethanesulfonyl fluoride, 3,4,dichloroisocoumarin, diisopropyl fluorophosphate (DFP) and diethyl p-nitrophenyl phosphate (DENP).
Function: Has a marked selectivity for phospholipids with short acyl chains at the sn-2 position. May share a common physiologic function with the plasma-type enzyme.
Similarity: Belongs to the serine esterase family.
Subcellular Location: Cytoplasm.
Subunit: Monomer.
Tissue Specificity: Broadly expressed in different tissues, but high in B- and T-lymphocytes. In brain, expression is restricted to amygdala and frontal cortex.
KEGG pathways: Ether lipid metabolism; Metabolic pathways
GO function: 1-alkyl-2-acetylglycerophosphocholine esterase activity (IEA); phospholipid binding (TAS)
GO process: lipid catabolic process (IEA); lipid metabolic process (TAS); negative regulation of apoptotic process (IEA)
GO component: cytoplasm (IEA)
Domains: Alpha/Beta hydrolase fold; Platelet-activating factor acetylhydrolase; Platelet-activating factor acetylhydrolase, eucaryote